Reaction catalysed:
- 1,4-diguanidinobutane + H2O = agmatine + urea
Rhea reactions: 1,4-diguanidinobutane + H2O = agmatine + urea (RHEA:13597)

This is EC 3.5.3.20, diguanidinobutanase.
Class: Hydrolases (EC 3.-.-.-) > Acting on carbon-nitrogen bonds, other than peptide bonds (EC 3.5.-.-) > In linear amidines (EC 3.5.3.-)
Comments:
- Other diguanidinoalkanes with 3 to 10 methylene groups can act, more slowly.
